# MFS transporter, NNP family, putative nitrate transporter
KEGG ortholog K10850
Symbol: narT

Pathways
* Two-component system (map02020)

Functional classification
* KEGG Orthology (KO) > Brite Hierarchies > Protein families: signaling and cellular processes > Transporters
* Transporters > Major facilitator superfamily (MFS) > Nitrate/nitrite transporters > Nitrate/nitrite porter (NNP) family

Cross-references
* COG: COG2223
* TC: 2.A.1.8

References
* Fast B et al. Cloning, sequencing, and characterization of a gene (narT) encoding a transport protein involved in dissimilatory nitrate reduction in Staphylococcus carnosus. Arch Microbiol 166:361-7 (1996) PMID:9082911
